MAPK13 (mitogen-activated protein kinase 13)
Signalling relations curated in SPIKE. Organism: Homo sapiens.

- Member of: p38 (family)
- Interacts with: ATF2 [PMID 12244047, 19135240]; MAPKAPK3 (IP) [PMID 16189514]; AKIP1 (Y2H) [PMID 18624398]; ANKLE2 (Y2H) [PMID 18624398]; SMAD4 (IP) [PMID 15231748, 16189514]; MBP (IP) [PMID 16713569]; PRKD1 (IP) [PMID 19135240]